PALMD
Organism: Homo sapiens
Identifier: Q9NP74
Protein name: Palmdelphin

Regulation collected from pathway and interaction resources:
1. AR (Androgen receptor) regulates transcription of PALMD [HTRIdb; PMID 20610535]

Intercellular roles and location: intracellular